Alkylation, DNA
Key event 97, AOP-Wiki

Level of organisation: Molecular
Cell type: eukaryotic cell
Component: process DNA alkylation (GO:0006305), object deoxyribonucleic acid (CHEBI:16991), action increased
Downstream events: Inadequate DNA repair; Increase, Mutations; Increase, Heritable mutations in offspring; Increase, Cancer; Decrease, Sperm count
Taxa (evidence): mouse (high), Syrian golden hamster (high), rat (high), Homo sapiens (high)
Sex: Mixed (high)

Part of:
- Alkylation of DNA in male pre-meiotic germ cells leading to heritable mutations (AOP 15, as molecular initiating event)
- Alkylation of DNA leading to cancer 1 (AOP 139, as molecular initiating event)
- Alkylation of DNA leading to cancer 2 (AOP 141, as molecular initiating event)
- Alkylation of DNA leading to decreased sperm count (AOP 322, as molecular initiating event)

How it works:
The event involves DNA alkylation to form a variety of different DNA adducts (i.e., alkylated nucleotides). Alkylation occurs at various sites in DNA and can include alkylation of adenine- Nl, - N3, - N7, guanine- N3, - O6, - N7, thymine-O2, - N3, - O4, cytosine- O2, -N3, and the phosphate (diester) group (reviewed in detail in Beranek 1990). In addition, alkylation can involve modification with different sizes of alkylation groups (e.g., methyl, ethyl, propyl). It should be noted that many of these adducts are not stable or are readily repaired (discussed in more detail below). A small proportion of adducts are stable and remain bound to DNA for long periods of time.

How it is measured or detected:
There is no OECD guideline for measurement of alkylated DNA, although technologies for their detection are established. Reviews of modern methods to measure DNA adducts include Himmelstein et al,. 2009 and Philips et al., 2000.
High performance liquid chromatography (HPLC) methods can be used to measure whether an agent is capable of alkylating DNA in somatic cells. Alkyl adducts in somatic cells can be measured using immunological methods (described in Nehls et al. 1984), as well as HPLC (methods in de Groot et al. 1994) or a combination of 32P post-labeling, HPLC and immunologic detection (Kang et al. 1992). We note that mass spectrometry provides structural specificity and confirmation of the structure of DNA adducts.
DNA alkylation can also be measured using a modified comet assay. This method involves the digestion of alkylated DNA bases with 3–methyladenine DNA glycosylase (Collins et al., 2001; Hasplova et al., 2012) followed by the standard comet assay to detect where alkyl adducts occur. The advantage of this method is that the alkaline version of the comet assay, as a core method, has an in vivo OECD guideline.
Finally, structure-activity relationships (SARs) have been developed to predict the possibility that a chemical will alkylate DNA (e.g., Vogel and Ashby, 1994; Benigni, 2005; Dai et al., 1989; Lewis and Griffith, 1987).
Measurement of alkylation in male germ cells:
In rodent testes, studies have detected adducts in situ by immuhistocytological staining. For example, fixed testes are incubated with O6-EtGua -specific mouse monoclonal antibody and subsequently with a labeled anti-mouse IgG F antibody. Nuclear DNA is counterstained with DAPI 4,6-diamidino- 2-phenylindole. Fluorescence signals from immunostained O6-EtGua residues in DNA are visualized by fluorescence microscopy and quantitated using an image analysis system. Methods are described in (Seiler et al. 1997). An immunoslot blot assay for detection of O6-EtGua has been described previously in (Mientjes et al. 1996).
Alternatively, rodents have also been exposed to radio-labeled alkylating agents. Examples from the literature include [2-3H] ENU, [1-3H]di-ethyl sulfate, or [1-3H]ethyl-methane sulfonate. Following treatment with the labeled chemical, testis and other tissues of interest are removed. Germ cells are released from tubuli by pushing out the contents with forceps. Using this procedure all germ-cell stages are liberated from the tubuli, with the possible exception of part of the population of stem-cell spermatogonia that remain attached to the walls of the tubuli. DNA is then extracted from germ cells, empty testis tubuli and other tissues of interest. DNA adduct formation is determined after neutral and acid hydrolysis of DNA followed by separation of the various ethylation products using HPLC (described in van Zeeland et al. 1990).

Taxonomic applicability:
Alkylated DNA has been measured in somatic cells in a variety of species, from prokaryotic organisms, to rodents in vivo, to human cells in culture. Theoretically, DNA alkylation can occur in any cell type in any organism.

References:
Benigni, R. (2005), "Structure-activity relationship studies of chemical mutagens and carcinogens: mechanistic investigations and prediction and approaches", Chem. Rev., 105: 1767-1800.
Beranek, D.T. (1990), "Distribution of methyl and ethyl adducts following alkylation with monofunctional alkylating agents", Mutation Res., 231: 11-30.
Collins, A.R., M. Dusinská and A. Horská (2001), "A Detection of alkylation damage in human lymphocyte DNA with the comet assay". Acta Biochim Pol., 48: 611-4.
Dai, Q.H. and R.G. Zhong (1989), "Quantitative pattern recognition for structure-carcinogenic activity relationship of N-nitroso compounds based upon Di-region theory", Sci China B., 32:776-790.
de Groot, A.J., J.G. Jansen, C.F. van Valkenburg and A.A. van Zeeland (1994), "Molecular dosimetry of 7-alkyl- and O6-alkylguanine in DNA by electrochemical detection", Mutat Res., 307: 61-6.
Hašplová, K., A. Hudecová, Z. Magdolénová, M. Bjøras, E. Gálová, E. Miadoková and M. Dušinská (2012), "DNA alkylation lesions and their repair in human cells: modification of the comet assay with 3-methyladenine DNA glycosylase (AlkD)", Toxicol Lett., 208: 76-81.
Himmelstein, M.W., P.J. Boogaard, J. Cadet, P.B. Farmer, J.J. Kim, E.A. Martin, R. Persaud and D.E. Shuker (2009), "Creating context for the use of DNA adduct data in cancer risk assessment: II. Overview of methods of identification and quantitation of DNA damage", Crit. Rev. Toxicol., 39: 679-94.
Kamino, K., F. Seiler, M. Emura, J. Thomale, M.F. Rajewsky and U. Mohr (1995), "Formation of O6-ethylguanine in spermatogonial DNA of adult Syrian golden hamster by intraperitoneal injection of diethylnitrosamine", Exp. Toxicol. Pathol., 47: 443-445.
Kang, H.I., C. Konishi, G. Eberle, M.F. Rajewsky, T. Kuroki and N.H. Huh (1992), "Highly sensitive, specific detection of O6-methylguanine, O4-methylthymine, and O4-ethylthymine by the combination of high-performance liquid chromatography prefractionation, 32P postlabeling, and immunoprecipitation", Cancer Res., 52: 5307-5312.
Lewis, D.F. and V.S. Griffiths (1987), "Molecular electrostatic potential energies and methylation of DNA bases: a molecular orbital-generated quantitative structure-activity relationship", Xenobiotica, 17: 769-776.
Mientjes, E.J., K. Hochleitner, A. Luiten-Schuite, J.H. van Delft, J. Thomale, F. Berends, M.F. Rajewsky, P.H. Lohman and R.A. Baan (1996), "Formation and persistence of O6-ethylguanine in genomic and transgene DNA in liver and brain of lambda(lacZ) transgenic mice treated with N-ethyl-N-nitrosourea", Carcinogenesis, 17: 2449-2454.
Nehls, P., M.F. Rajewsky, E. Spiess, D. Werner (1984), "Highly sensitive sites for guanine-O6 ethylation in rat brain DNA exposed to N-ethyl-N-nitrosourea in vivo", EMBO J., 3:327-332.
Phillips, D.H., P.B. Farmer, F.A. Beland, R.G. Nath, M.C. Poirier, M.V. Reddy and K.W. Turteltaub (2000), "Methods of DNA adduct determination and their application to testing compounds for genotoxicity", Environ. Mol. Mutagen., 35: 222-233.
Scherer, E., A.A. Jenner and L. den Engelse (1987), "Immunocytochemical studies on the formation and repair of O6-alkylguanine in rat tissues", IARC Sci. Publ., 84: 55-58.
Sega, G.A., C.R. Rohrer, H.R. Harvey and A.E. Jetton (1986), "Chemical dosimetry of ethyl nitrosourea in the mouse testis", Mutat. Res., 159: 65-74.
Seiler, F., K. Kamino, M. Emura, U. Mohr and J. Thomale (1997), "Formation and persistence of the miscoding DNA alkylation product O6-ethylguanine in male germ cells of the hamster", Mutat. Res., 385: 205-211.
van Zeeland, A.A., A. de Groot and A. Neuhäuser-Klaus (1990), "DNA adduct formation in mouse testis by ethylating agents: a comparison with germ-cell mutagenesis", Mutat. Res. 231: 55-62.
Vogel, E.W., Ashby, J. (1994), "Structure-activity relationships: experimental approaches." In: Methods to asses DNA Damage and repair: Interspecies comparisons. Edited by R.T. Tardiff, P.H.M. Lohman and G.N. Wogan, SCOPE, Wiley and Sons LTD.